Pathway: protein ubiquitination
Organism: Medicago truncatula (Barrel medic) (Medicago tribuloides)

Class: Protein modification

Member: B-type cell cycle switch protein ccs52A, gene CCS52A (MTR_4g102510), UniProt Q9M7I2
  Location: Nucleus
  Function: Component of the anaphase promoting complex/cyclosome (APC/C), a cell cycle-regulated E3 ubiquitin-protein ligase complex that controls progression through mitosis and the G1 phase of the cell cycle (PubMed:14742878). Required to switch form cell proliferation to cell differentiation, endoreduplication and ploidy-dependent cell enlargement, including during nodulation, before nodule differentiation (PubMed:10449413, PubMed:12953113). Involved in root-knot nematode Meloidogyne incognita giant cells formation (PubMed:12437298).
  Evidence for the pathway: by similarity
Member: B-type cell cycle switch protein ccs52B, gene CCS52B (MtrunA17_Chr3g0111961), UniProt A0A396ISC0
  Function: Component of the anaphase promoting complex/cyclosome (APC/C), a cell cycle-regulated E3 ubiquitin-protein ligase complex that controls progression through mitosis and the G1 phase of the cell cycle.
  Evidence for the pathway: by similarity
Member: Putative E3 ubiquitin-protein ligase LIN, gene LIN, UniProt D1FP53, EC 2.3.2.27
  S-ubiquitinyl-[E2 ubiquitin-conjugating enzyme]-L-cysteine + [acceptor protein]-L-lysine = [E2 ubiquitin-conjugating enzyme]-L-cysteine + N(6)-ubiquitinyl-[acceptor protein]-L-lysine. PMID:19776163
  Evidence for the pathway: curator inference (PMID:19776163)
Member: BTB/POZ domain and ankyrin repeat-containing protein NOOT1, gene NOOT1 (MTR_7g090020), UniProt Q2HW56
  Location: Nucleus. Cytoplasm. Cell membrane; Peripheral membrane protein; Cytoplasmic side
  Function: May act as a substrate-specific adapter of an E3 ubiquitin-protein ligase complex (CUL3-RBX1-BTB) which mediates the ubiquitination and subsequent proteasomal degradation of target proteins (By similarity). Transcriptional co-regulator involved in the promotion of leaf and floral meristem fate and determinacy (PubMed:23136374). Promotes normal stipule growth and development (PubMed:23136374). Required for the abscission of senescent organs, probably by regulating the cell wall disorganization in abscission zones (AZs, e.g. pulvini at the base of leaves) (PubMed:26390061). Involved in the coordination of the symbiotic nodule developmental program (PubMed:23136374). Promotes the formation of root nodules by interacting directly with APP1 to modulate the expression of the nuclear transcription factor Y subunit (NF-YA1), a key nodulin (By similarity). Necessary for the robust maintenance of nodule identity throughout the nodule developmental program (PubMed:23136374). Involved in the regulation of indeterminate nodule identity in association with NOOT2 (PubMed:30026291).
  Evidence for the pathway: by similarity
Member: BTB/POZ domain and ankyrin repeat-containing protein NOOT2, gene NOOT2 (MTR_1g051025), UniProt A0A072VIM5
  Location: Nucleus. Cytoplasm. Cell membrane; Peripheral membrane protein; Cytoplasmic side
  Function: May act as a substrate-specific adapter of an E3 ubiquitin-protein ligase complex (CUL3-RBX1-BTB) which mediates the ubiquitination and subsequent proteasomal degradation of target proteins (By similarity). Transcriptional co-regulator involved in the promotion of leaf and floral meristem fate and determinacy (By similarity). Required for the abscission of senescent organs, probably by regulating the cell wall disorganization in abscission zones (AZs, e.g. pulvini at the base of leaves) (By similarity). Involved in the coordination of the symbiotic nodule developmental program; promotes the formation of root nodules by interacting directly with APP1 to modulate the expression of the nuclear transcription factor Y subunit (NF-YA1), a key nodulin (By similarity). Involved in the regulation of indeterminate nodule identity in association with NOOT1 (PubMed:30026291).
  Evidence for the pathway: by similarity
Member: U-box domain-containing protein 1, gene PUB1 (MTR_5g083030), UniProt E4NKF8, EC 2.3.2.27
  S-ubiquitinyl-[E2 ubiquitin-conjugating enzyme]-L-cysteine + [acceptor protein]-L-lysine = [E2 ubiquitin-conjugating enzyme]-L-cysteine + N(6)-ubiquitinyl-[acceptor protein]-L-lysine. PMID:20971894
  Location: Cell membrane
  Function: Exhibits U-box-dependent E3 ubiquitin ligase activity in vitro (PubMed:20971894, PubMed:26839127). Negatively modulates successive stages of infection and development of rhizobial (e.g. Sinorhizobium meliloti) and arbuscular mycorrhizal fungi (AM, e.g. Rhizophagus irregularis) symbioses, in an ubiquitin ligase activity-dependent manner (PubMed:26839127). Negative regulator of the LYK3 signaling pathway leading to nitrogen-fixing symbiosis (e.g. infection and nodulation) by rhizobia. May be involved in the discrimination of rhizobium strains producing variant Nod factors (PubMed:20971894).
  Evidence for the pathway: experimental (PMID:20971894)
